# hemoglobin subunit epsilon
KEGG ortholog K13825
Symbol: HBE

Functional classification:
* KEGG Orthology (KO) > Not Included in Pathway or Brite > Unclassified: signaling and cellular processes > Others

Genes in model organisms:
* Homo sapiens (human): HBE1
* Mus musculus (house mouse): Hbb-bh1, Hbb-y
* Rattus norvegicus (rat): Hbe1, Hbe2, Hbg1
* Danio rerio (zebrafish): hbba1, hbba2, ba1l

References:
* Baralle FE et al. The primary structure of the human epsilon-globin gene. Cell 21:621-6 (1980) PMID:6254663
